ModelSEED biochemistry: reactions without an EC number (Secondary Database) (part 2 of 15)

2686 reactions.

rxn07426 | rxn07426 | Thermobiszeaxanthin-13-15 => Thermozeaxanthin-15 | not balanced as written (MI:C:19/H:34/O:6)
rxn07427 | rxn07427 | Thermobiszeaxanthin-15-15 => Thermozeaxanthin-17 | not balanced as written (MI:C:19/H:34/O:6)
rxn07499 | rxn07499 | H2O + (Z)-4-(2-Hydroxy-5-sulfonatophenyl)-2-oxo-3-butenoate => Pyruvate + 5-Sulfosalicylate | not balanced as written (MI:H:-1/O:1|CI:-1)
rxn07536 | rxn07536 | 2,7-Dihydroxy-4'-methoxyisoflavanone => 2,7,4'-Trihydroxyisoflavanone | not balanced as written (MI:C:1/H:2)
rxn07738 | rxn07738 | O2 + 2,3,6-Trihydroxypyridine => Blue pigment | not balanced as written (MI:C:5/N:1/O:1|CI:-1)
rxn07772 | rxn07772 | 3,6,8-Trimethylallantoin => Glyoxalate + Methylurea + 1,3-Dimethylurea | not balanced as written (MI:H:3/O:2|CI:-1)
rxn07810 | rxn07810 | 4-Hydroxylamino-2,6-dinitrotoluene <=> 2,2',6,6'-Tetranitro-4,4'-azoxytoluene | not balanced as written (MI:C:7/H:3/N:3/O:4)
rxn07827 | rxn07827 | 2-Hydroxylamino-4,6-dinitrotoluene <=> 2,4',6,6'-Tetranitro-2',4-azoxytoluene | not balanced as written (MI:C:7/H:3/N:3/O:4)
rxn07828 | rxn07828 | 2-Hydroxylamino-4,6-dinitrotoluene <=> 4,4',6,6'-Tetranitro-2,2'-azoxytoluene | not balanced as written (MI:C:7/H:3/N:3/O:4)
rxn07829 | rxn07829 | 4-Hydroxylamino-2,6-dinitrotoluene <=> 2,4',6,6'-Tetranitro-2',4-azoxytoluene | not balanced as written (MI:C:7/H:3/N:3/O:4)
rxn07844 | rxn07844 | H2O + NADPH + Isopentenyl-AMP <=> NADP + 2 H+ + trans-Zeatin riboside monoiphosphate | not balanced as written (CI:4)
rxn07853 | rxn07853 | H2O + trans-Zeatin riboside diphosphate <=> Phosphate + H+ + trans-Zeatin riboside monoiphosphate
rxn07854 | rxn07854 | H+ + trans-Zeatin riboside monoiphosphate <=> Dihydrozeatin riboside monophosphate | not balanced as written (CI:-2)
rxn07859 | rxn07859 | H2O + trans-Zeatin riboside monoiphosphate <=> Phosphate + H+ + trans-Zeatin riboside
rxn07967 | 2-dehydro-D-gluconate reductase (NADH) | NADH + H+ + 2-Dehydro-D-gluconate <=> NAD + GLCN | dG'0 -3.5 +/- 1.5 kcal/mol (dGPredictor); BiGG 2DGLCNRx
rxn08007 | tetrapeptide L,D-carboxypeptidase (periplasm) | H2O + L-alanine-D-glutamate-meso-2,6-diaminoheptanedioate-D-alanine <=> D-Alanine + L-alanine-D-glutamate-meso-2,6-diaminoheptanedioate | BiGG 4PCP, 4PCPpp; also called tetrapeptide L,D-carboxypeptidase
rxn08024 | alpha-amylase (periplasm) | Amylose <=> Maltohexaose | BiGG AAMYLpp; also called alpha-amylase; not balanced as written (MI:C:30/H:52/O:26/R:-2)
rxn08045 | UDP-N-acetyl-D-mannosaminuronic acid transferase | Undecaprenyl diphospho N-acetyl-glucosamine + UDP-N-acetyl-D-mannosaminouronate <=> UDP + H+ + Undecaprenyl-diphospho-N-acetylglucosamine-N-acetylmannosaminuronate | dG'0 -2.0 +/- 0.5 kcal/mol (eQuilibrator); BiGG ACMAMUT
rxn08073 | N-Acetyl-D-glucosamine(anhydrous)N-Acetylmuramyl-tripeptide amidase (periplasm) | H2O + N-Acetyl-D-glucosamine(anhydrous)N-Acetylmuramyl-tripeptide <=> L-alanine-D-glutamate-meso-2,6-diaminoheptanedioate + N-Acetyl-D-glucosamine(anhydrous)N-Acetylmuramic acid | BiGG AGM3PA, AGM3PApp; also called N-Acetyl-D-glucosamine(anhydrous)N-Acetylmuramyl-tripeptide amidase
rxn08074 | N-Acetyl-D-glucosamine(anhydrous)N-Acetylmuramyl-tripeptide beta -1,4-N-acetylglucosaminidase | N-Acetyl-D-glucosamine + 1,6-anhydrous-N-Acetylmuramyl-tripeptide => H2O + 2 H+ + N-Acetyl-D-glucosamine(anhydrous)N-Acetylmuramyl-tripeptide | BiGG AGM3PH; not balanced as written (CI:-2)
rxn08076 | N-Acetyl-D-glucosamine(anhydrous)N-Acetylmuramyl-tetrapeptide amidase (periplasm) | H2O + N-Acetyl-D-glucosamine(anhydrous)N-Acetylmuramyl-tetrapeptide <=> L-alanine-D-glutamate-meso-2,6-diaminoheptanedioate-D-alanine + N-Acetyl-D-glucosamine(anhydrous)N-Acetylmuramic acid | BiGG AGM4PA, AGM4PApp; also called N-Acetyl-D-glucosamine(anhydrous)N-Acetylmuramyl-tetrapeptide amidase; not balanced as written (MI:C:1/O:2/R:-1|CI:-1)
rxn08077 | N-Acetyl-D-glucosamine(anhydrous)N-Acetylmuramyl-tetrapeptide L,D-carboxypeptidase (periplasmic) | H2O + N-Acetyl-D-glucosamine(anhydrous)N-Acetylmuramyl-tetrapeptide <=> D-Alanine + N-Acetyl-D-glucosamine(anhydrous)N-Acetylmuramyl-tripeptide | BiGG AGM4PCP, AGM4PCPpp; also called N-Acetyl-D-glucosamine(anhydrous)N-Acetylmuramyl-tetrapeptide L,D-carboxypeptidase; not balanced as written (MI:C:1/O:2/R:-1|CI:-1)
rxn08078 | N-Acetyl-D-glucosamine(anhydrous)N-Acetylmuramyl-tetrapeptide beta -1,4-N-acetylglucosaminidase | H2O + 2 H+ + N-Acetyl-D-glucosamine(anhydrous)N-Acetylmuramyl-tetrapeptide <=> N-Acetyl-D-glucosamine + 1,6-anhydrous-N-Acetylmuramyl-tetrapeptide | BiGG AGM4PH; not balanced as written (MI:C:1/O:2/R:-1|CI:-3)
rxn08080 | N-Acetyl-D-glucosamine(anhydrous)N-Acetylmuramyl beta -1,4-N-acetylglucosaminidase | H2O + N-Acetyl-D-glucosamine(anhydrous)N-Acetylmuramic acid <=> N-Acetyl-D-glucosamine + 1,6-anhydrous-N-Acetylmuramate | BiGG AGMH
rxn08119 | apolipoprotein N-acyltransferase (phosphatidylethanolamine, periplasm) | applipoprotein + phosphatidylethanolamine dihexadecanoyl <=> H+ + Lipoprotein + 2-Acyl-sn-glycero-3-phosphoethanolamine (n-C16:0) | BiGG ALPATE160pp; also called apolipoprotein N-acyltransferase (phosphatidylethanolamine)
rxn08120 | apolipoprotein N-acyltransferase (phosphatidylglycerol, periplasm) | applipoprotein + Phosphatidylglycerol dihexadecanoyl <=> H+ + Lipoprotein + 2-Acyl-sn-glycero-3-phosphoglycerol hexadecanoyl | BiGG ALPATG160pp; also called apolipoprotein N-acyltransferase (phosphatidylglycerol)
rxn08122 | aldose reductase (acetol) | NADH + H+ + Acetol <=> NAD + (R)-1,2-Propanediol | dG'0 -6.4 +/- 0.3 kcal/mol (eQuilibrator); BiGG ALR4x
rxn08123 | anhydrous-N-Acetylmuramyl-tripeptide amidase | H2O + 1,6-anhydrous-N-Acetylmuramyl-tripeptide <=> 2 H+ + L-alanine-D-glutamate-meso-2,6-diaminoheptanedioate + 1,6-anhydrous-N-Acetylmuramate | BiGG AM3PA; not balanced as written (CI:2)
rxn08124 | anhydrous-N-Acetylmuramyl-tetrapeptide amidase | H2O + 1,6-anhydrous-N-Acetylmuramyl-tetrapeptide <=> 2 H+ + L-alanine-D-glutamate-meso-2,6-diaminoheptanedioate-D-alanine + 1,6-anhydrous-N-Acetylmuramate | BiGG AM4PA; not balanced as written (CI:2)
rxn08125 | anhydrous-N-Acetylmuramyl-tetrapeptide L,D-carboxypeptidase | H2O + 1,6-anhydrous-N-Acetylmuramyl-tetrapeptide <=> D-Alanine + 1,6-anhydrous-N-Acetylmuramyl-tripeptide | dG'0 -2.1 +/- 0.7 kcal/mol (eQuilibrator); BiGG AM4PCP
rxn08131 | 4-amino-2-methyl-5-phosphomethylpyrimidine synthetase | H2O + NAD + AIR => NADH + 2 Formate + 4 H+ + 4-Amino-5-phosphomethyl-2-methylpyrimidine | BiGG AMPMS2
rxn08136 | 1,6-anhydrous-N-Acetylmuramate kinase | H2O + ATP + 1,6-anhydrous-N-Acetylmuramate <=> ADP + H+ + MurNAc 6-phosphate | BiGG ANHMK
rxn08144 | aerobactin Fe-loading reaction (spontaneous) | Fe+3 + aerobactin minus Fe3 <=> Aerobactin | BiGG ARBTNexs; not balanced as written (MI:Fe:-1|CI:-3)
rxn08145 | aerobactin reductase | FADH2 + 2 Aerobactin <=> FAD + 2 H+ + 2 Fe+2 + 2 aerobactin minus Fe3 | BiGG ARBTNR1; not balanced as written (MI:Fe:2|CI:6)
rxn08146 | aerobactin reductase | FMNH2 + 2 Aerobactin <=> FMN + 2 H+ + 2 Fe+2 + 2 aerobactin minus Fe3 | BiGG ARBTNR2; not balanced as written (MI:Fe:2|CI:6)
rxn08147 | aerobactin reductase | Reduced riboflavin + 2 Aerobactin <=> 2 H+ + Riboflavin + 2 Fe+2 + 2 aerobactin minus Fe3 | BiGG ARBTNR3; not balanced as written (MI:Fe:2|CI:6)
rxn08171 | arsenate reductase | 2 GSH + H+ + Arsenate => H2O + Oxidized glutathione + Arsenite | dG'0 -44.5 +/- 1.6 kcal/mol (dGPredictor); BiGG ARSRD2, ASR
rxn08219 | cardiolipin hydrolase (periplasm, n-C12:0) | H2O + cardiolipin tetradodecanoyl <=> 1,2-didodecanoyl-sn-glycerol 3-phosphate + Phosphatidylglycerol didodecanoyl | BiGG CLPNH120pp; also called cardiolipin hydrolase (n-C12:0)
rxn08220 | cardiolipin hydrolase (periplasm, n-C14:0) | H2O + cardiolipin tetratetradecanoyl <=> 1,2-ditetradecanoyl-sn-glycerol 3-phosphate + Phosphatidylglycerol ditetradecanoyl | BiGG CLPNH140pp; also called cardiolipin hydrolase (n-C14:0)
rxn08221 | cardiolipin hydrolase (periplasm, n-C14:1) | H2O + cardiolipin tetratetradec-7-enoyl <=> 1,2-ditetradec-7-enoyl-sn-glycerol 3-phosphate + Phosphatidylglycerol ditetradec-7-enoyl | BiGG CLPNH141pp; also called cardiolipin hydrolase (n-C14:1)
rxn08222 | cardiolipin hydrolase (periplasm, n-C16:0) | H2O + cardiolipin tetrahexadecanoyl <=> 1,2-dihexadecanoyl-sn-glycerol 3-phosphate + Phosphatidylglycerol dihexadecanoyl | BiGG CLPNH160pp; also called cardiolipin hydrolase (n-C16:0)
rxn08223 | cardiolipin hydrolase (periplasm, n-C16:1) | H2O + cardiolipin tetrahexadec-9-enoyl <=> 1,2-dihexadec-9-enoyl-sn-glycerol 3-phosphate + Phosphatidylglycerol dihexadec-9-enoyl | BiGG CLPNH161pp; also called cardiolipin hydrolase (n-C16:1)
rxn08224 | cardiolipin hydrolase (periplasm, n-C18:0) | H2O + cardiolipin tetraoctadecanoyl <=> 1,2-dioctadecanoyl-sn-glycerol 3-phosphate + Phosphatidylglycerol dioctadecanoyl | BiGG CLPNH180pp; also called cardiolipin hydrolase (n-C18:0)
rxn08225 | cardiolipin hydrolase (periplasm, n-C18:1) | H2O + cardiolipin tetraoctadec-11-enoyl <=> 1,2-dioctadec-11-enoyl-sn-glycerol 3-phosphate + Phosphatidylglycerol dioctadec-11-enoyl | BiGG CLPNH181pp; also called cardiolipin hydrolase (n-C18:1)
rxn08226 | cardiolipin synthase (periplasmic, n-C12:0) | 2 Phosphatidylglycerol didodecanoyl <=> Glycerol + cardiolipin tetradodecanoyl | BiGG CLPNS120pp; also called cardiolipin synthase (n-C12:0)
rxn08227 | cardiolipin synthase (periplasmic, n-C14:0) | 2 Phosphatidylglycerol ditetradecanoyl <=> Glycerol + cardiolipin tetratetradecanoyl | BiGG CLPNS140pp; also called cardiolipin synthase (n-C14:0)
rxn08228 | cardiolipin synthase (periplasmic, n-C14:1) | 2 Phosphatidylglycerol ditetradec-7-enoyl <=> Glycerol + cardiolipin tetratetradec-7-enoyl | BiGG CLPNS141pp; also called cardiolipin synthase (n-C14:1)
rxn08229 | cardiolipin synthase (periplasmic, n-C16:0) | 2 Phosphatidylglycerol dihexadecanoyl <=> Glycerol + cardiolipin tetrahexadecanoyl | BiGG CLPNS160pp; also called cardiolipin synthase (n-C16:0)
rxn08230 | cardiolipin synthase (periplasmic, n-C16:1) | 2 Phosphatidylglycerol dihexadec-9-enoyl <=> Glycerol + cardiolipin tetrahexadec-9-enoyl | BiGG CLPNS161pp; also called cardiolipin synthase (n-C16:1)
rxn08231 | cardiolipin synthase (periplasmic, n-C18:0) | 2 Phosphatidylglycerol dioctadecanoyl <=> Glycerol + cardiolipin tetraoctadecanoyl | BiGG CLPNS180pp; also called cardiolipin synthase (n-C18:0)
rxn08232 | cardiolipin synthase (periplasmic, n-C18:1) | 2 Phosphatidylglycerol dioctadec-11-enoyl <=> Glycerol + cardiolipin tetraoctadec-11-enoyl | BiGG CLPNS181pp; also called cardiolipin synthase (n-C18:1)
rxn08247 | coprogen(Fe(III)) reductase | FADH2 + 2 coprogen => FAD + 2 H+ + 2 Fe+2 + 2 coprogen unloaded (no Fe(III)) | BiGG CPGNR1
rxn08248 | coprogen(Fe(III)) reductase | FMNH2 + 2 coprogen => FMN + 2 H+ + 2 Fe+2 + 2 coprogen unloaded (no Fe(III)) | BiGG CPGNR2
rxn08249 | coprogen(Fe(III)) reductase | Reduced riboflavin + 2 coprogen <=> 2 H+ + Riboflavin + 2 Fe+2 + 2 coprogen unloaded (no Fe(III)) | BiGG CPGNR3
rxn08255 | Carnitine-CoA Ligase | ATP + CoA + Carnitine <=> ADP + Phosphate + Carnitinyl-CoA | dG'0 1.5 +/- 0.5 kcal/mol (eQuilibrator); BiGG CRNCAL2
rxn08257 | crotonobetainyl-CoA: carnitine CoA transferase | crotonobetaine + Carnitinyl-CoA => Carnitine + crotonobetainyl-CoA | BiGG CRNCBCT; not balanced as written (MI:C:1/H:3/O:-1|CI:1)
rxn08269 | Crotonobetaine-CoA Ligase | ATP + CoA + crotonobetaine => ADP + Phosphate + crotonobetainyl-CoA | BiGG CTBTCAL2; not balanced as written (MI:C:-1/H:-3/O:1|CI:-1)
rxn08313 | dATP amine hydrolysis (spontaneous) | H2O + H+ + dATP => NH3 + dITP | dG'0 -6.3 +/- 1.8 kcal/mol (dGPredictor); BiGG DATPHs
rxn08328 | 2,3-dihydroxybenzoylserine hydrolase | H2O + 2,3-dihydroxybenzoylserine <=> L-Serine + 2,3-Dihydroxybenzoate | BiGG DHBSH
rxn08340 | 4,5-dihydroxy-2,3-pentanedione cyclization (spontaneous) | 4-5-dihydroxy-2-3-pentanedione => H2O + H+ + 4-hydroxy-5-methyl-3-2H-furanone | BiGG DHPTDC, DHPTDCs; also called 4-5-dihydroxy-2-3-pentanedionecyclization-spontaneous
rxn08349 | 2,3-diketo-5-methylthio-1-phosphopentane degradation reaction | 3 H2O + 2 NAD + 2,3-diketo5-methylthio-1-phosphopentane => 2 NADH + Phosphate + Formate + 4 H+ + 4-methylthio 2-oxobutyrate | dG'0 -14.4 +/- 0.8 kcal/mol (eQuilibrator); BiGG DKMPPD3
rxn08368 | DsbC:glutathione thiotransferase | 2 GSH + protein disulfide isomerase II (oxidized) <=> 2 H+ + Oxidized glutathione + protein disulfide isomerase II (reduced) | BiGG DSBCGT; not balanced as written (CI:2)
rxn08369 | DsbD reductase | trdrd + fused thiol:disulfide interchange protein (oxidized) <=> 2 H+ + trdox + fused thiol:disulfide interchange protein (reduced) | BiGG DSBDR; not balanced as written (CI:2)
rxn08370 | DsbG:glutathione thiotransferase | 2 GSH + periplasmic disulfide isomerase/thiol-disulphide oxidase (oxidized) <=> 2 H+ + Oxidized glutathione + periplasmic disulfide isomerase/thiol-disulphide oxidase (reduced) | BiGG DSBGGT; not balanced as written (CI:2)
rxn08407 | enterobacterial common antigen (x4) O-antigen ligase (periplasm) | 4 H+ + core oligosaccharide lipid A + (enterobacterial common antigen)x4 undecaprenyl-diphosphate <=> Bactoprenyl diphosphate + (enterobacterial common antigen)x4 core oligosaccharide lipid A | BiGG ECA4OALpp; also called enterobacterial common antigen (x4) O-antigen ligase; not balanced as written (MI:C:-38/H:-63/N:-3/O:-26/R:1|CI:-3)
rxn08417 | Endotoxin Synthesis (palmitoleoyl ACP) | 3 H+ + kdo2-lipid iva + Hexadecenoyl-ACP <=> ACP + KDO(2)-lipid IV(A) with palmitoleoyl | BiGG EDTXS3; not balanced as written (CI:-4)
rxn08418 | Endotoxin Synthesis (myristoyl transferase) | Myristoyl-ACP + KDO(2)-lipid IV(A) with palmitoleoyl <=> 2 H+ + ACP + cold adapted KDO(2)-lipid (A) | BiGG EDTXS4; not balanced as written (CI:2)
rxn08422 | Enterochelin Esterase (Fe containing) | 3 H2O + Fe-enterochlin <=> 3 H+ + Fe+3 + 3 2,3-dihydroxybenzoylserine | BiGG ENTERES2
rxn08429 | fructose 6-phosphate aldolase | D-fructose-6-phosphate <=> Glyceraldehyde3-phosphate + Glycerone | dG'0 2.9 +/- 1.6 kcal/mol (dGPredictor); BiGG F6PA
rxn08442 | fatty-acid-CoA thioesterase (tetradecenoate) | H2O + Tetradecenoyl-CoA <=> CoA + 2 H+ + tetradecenoate | BiGG FACOAE141
rxn08443 | fatty-acid-CoA thioesterase (hexadecenoate) | H2O + Hexadecenoyl-CoA <=> CoA + 2 H+ + hexadecenoate | BiGG FACOAE161
rxn08445 | fatty-acid-CoA thioesterase (octadecenoate) | H2O + Octadecenoyl-CoA <=> CoA + 2 H+ + octadecenoate | BiGG FACOAE181
rxn08480 | release of Fe(III) from ferric 2,3-dihydroxybenzoylserine | ferric 2,3-dihydroxybenzoylserine <=> Fe+3 + 2,3-dihydroxybenzoylserine | BiGG FE3DHBZR; not balanced as written (MI:C:-20/H:-12/N:-2/O:-10|CI:6)
rxn08484 | Fe(III) hydroxamate Fe-loading reaction (spontaneaous) | Fe+3 + Fe(III)hydoxamate, unloaded <=> Fe(III)hydroxamate | BiGG FE3HOXexs; not balanced as written (CI:-3)
rxn08485 | Fe(III)hydroxamate reductase | FADH2 + 2 Fe(III)hydroxamate <=> FAD + 2 H+ + 2 Fe+2 + 2 Fe(III)hydoxamate, unloaded | BiGG FE3HOXR1; not balanced as written (CI:6)
rxn08486 | Fe(III)hydroxamate reductase | FMNH2 + 2 Fe(III)hydroxamate <=> FMN + 2 H+ + 2 Fe+2 + 2 Fe(III)hydoxamate, unloaded | BiGG FE3HOXR2; not balanced as written (CI:6)
rxn08487 | Fe(III)hydroxamate reductase | Reduced riboflavin + 2 Fe(III)hydroxamate <=> 2 H+ + Riboflavin + 2 Fe+2 + 2 Fe(III)hydoxamate, unloaded | BiGG FE3HOXR3; not balanced as written (CI:6)
rxn08494 | ferrichrome Fe(III)-loading reaction (spontaneous) | Fe+3 + Ferrichrome minus Fe(III) <=> 3 H+ + Ferrichrome | BiGG FECRMexs
rxn08495 | Ferrichrome reductase | 4 H+ + FADH2 + 2 Ferrichrome => FAD + 2 Fe+2 + 2 Ferrichrome minus Fe(III) | BiGG FECRMR1
rxn08496 | Ferrichrome reductase | 4 H+ + FMNH2 + 2 Ferrichrome => FMN + 2 Fe+2 + 2 Ferrichrome minus Fe(III) | BiGG FECRMR2
rxn08497 | Ferrichrome reductase | 4 H+ + Reduced riboflavin + 2 Ferrichrome <=> Riboflavin + 2 Fe+2 + 2 Ferrichrome minus Fe(III) | BiGG FECRMR3
rxn08502 | enterobactin Fe(III) binding (spontaneous) | Enterobactin + Fe+3 <=> Fe-enterochlin | BiGG FEENTERexs
rxn08503 | Fe-enterobactin reduction (Fe(III)-unloading) | FADH2 + 2 Fe-enterochlin => FAD + 2 H+ + 2 Enterobactin + 2 Fe+2 | BiGG FEENTERR1
rxn08504 | Fe-enterobactin reduction (Fe(III)-unloading) | FMNH2 + 2 Fe-enterochlin => FMN + 2 H+ + 2 Enterobactin + 2 Fe+2 | BiGG FEENTERR2
rxn08505 | Fe-enterobactin reduction (Fe(III)-unloading) | Reduced riboflavin + 2 Fe-enterochlin <=> 2 H+ + Riboflavin + 2 Enterobactin + 2 Fe+2 | BiGG FEENTERR3
rxn08510 | ferroxamine Fe3-loading reaction (spontaneous) | Fe+3 + ferroxamine minus Fe(3) <=> 3 H+ + Ferroxamine | BiGG FEOXAMexs; not balanced as written (CI:3)
rxn08511 | ferroxamine reductase | 4 H+ + FADH2 + 2 Ferroxamine <=> FAD + 2 Fe+2 + 2 ferroxamine minus Fe(3) | BiGG FEOXAMR1; not balanced as written (CI:-6)
rxn08512 | ferroxamine reductase | 4 H+ + FMNH2 + 2 Ferroxamine <=> FMN + 2 Fe+2 + 2 ferroxamine minus Fe(3) | BiGG FEOXAMR2; not balanced as written (CI:-6)
rxn08513 | ferroxamine reductase | 4 H+ + Reduced riboflavin + 2 Ferroxamine <=> Riboflavin + 2 Fe+2 + 2 ferroxamine minus Fe(3) | BiGG FEOXAMR3; not balanced as written (CI:-6)
rxn08530 | Fructoselysine phosphate deglycase | H2O + fructoselysine Phosphate <=> L-Lysine + H+ + D-glucose-6-phosphate | BiGG FRULYSDG
rxn08532 | Fructoselysine Kinase | ATP + fructoselysine <=> ADP + fructoselysine Phosphate | BiGG FRULYSK
rxn08583 | galactosyltransferase I (LPS core synthesis) | UDP-glucose + glucosyl-inner core oligosaccharide lipid A <=> UDP + H+ + galactosyl-glucosyl-inner core oligosaccharide lipid A | dG'0 -3.0 +/- 0.6 kcal/mol (eQuilibrator); BiGG GALT1
rxn08597 | GDP-4-dehydro-6-deoxy-D-mannose epimerase | GDP-4-dehydro-D-rhamnose <=> GDP-4-oxo-L-fucose | dG'0 0.0 +/- 0.0 kcal/mol (eQuilibrator); BiGG GDMANE, GDMANEi
rxn08604 | gamma glutamyl putrescine synthase | ATP + L-Glutamate + Putrescine <=> ADP + Phosphate + H+ + gamma-glutamyl-putrescine
rxn08618 | glucosyltransferase I (LPS core synthesis) | UDP-glucose + inner core oligosaccharide lipid A <=> UDP + 5 H+ + glucosyl-inner core oligosaccharide lipid A | BiGG GLCTR1
rxn08619 | glucosyltransferase II (LPS core synthesis) | UDP-glucose + galactosyl-glucosyl-inner core oligosaccharide lipid A <=> UDP + H+ + glucosyl-galactosyl-glucosyl-inner core oligosaccharide lipid A | dG'0 -1.4 +/- 0.6 kcal/mol (eQuilibrator); BiGG GLCTR2
rxn08620 | glucosyltransferase III (LPS core synthesis) | UDP-glucose + glucosyl-galactosyl-glucosyl-inner core oligosaccharide lipid A <=> UDP + H+ + glucosyl-glucosyl-galactosyl-glucosyl-inner core oligosaccharide lipid A | dG'0 -1.4 +/- 0.6 kcal/mol (eQuilibrator); BiGG GLCTR3
rxn08655 | Glycolate oxidase | Glycolate + Ubiquinone-8 => Glyoxalate + Ubiquinol-8 | BiGG GLYCTO2
rxn08656 | Glycolate oxidase | Glyoxalate + Menaquinol 8 => Glycolate + Menaquinone 8 | BiGG GLYCTO3
rxn08657 | Glycolate oxidase | Glycolate + 2-Demethylmenaquinone 8 <=> Glyoxalate + 2-Demethylmenaquinol 8 | BiGG GLYCTO4
rxn08666 | GDP-4-oxo-L-fucose reductase | NADPH + H+ + GDP-4-oxo-L-fucose <=> NADP + GDP-L-fucose | BiGG GOFUCR
rxn08679 | GTP amine hydrolysis (spontaneous) | NH3 + XTP => H2O + GTP + H+ | BiGG GTPHs
rxn08684 | Glucuronate 1-phosphate phosphatase (periplasm) | H2O + D-Glucuronate 1-phosphate <=> Phosphate + H+ + Glucuronate | BiGG GUR1PPpp; also called Glucuronate 1-phosphate phosphatase
rxn08688 | Hydrogen sulfide oxidation | 2 O2 + H2S => Sulfate + H+ | dG'0 -188.7 +/- 1.0 kcal/mol (Group contribution); BiGG H2SO
rxn08708 | LPS heptose kinase I (LPS core synthesis) | ATP + heptosyl-heptosyl-kdo2-lipidA <=> ADP + H+ + phospho-heptosyl-heptosyl-kdo2-lipidA | dG'0 -5.7 +/- 0.4 kcal/mol (eQuilibrator); BiGG HEPK1
rxn08709 | LPS heptose kinase II (LPS core synthesis) | ATP + heptosyl-phospho-heptosyl-heptosyl-kdo2-lipidA <=> ADP + H+ + phospho-heptosyl-phospho-heptosyl-heptosyl-kdo2-lipidA | dG'0 -7.3 +/- 0.4 kcal/mol (eQuilibrator); BiGG HEPK2
rxn08712 | heptosyltransferase III (LPS core synthesis) | ADP-L-glycero-D-manno-heptose + phospho-heptosyl-heptosyl-kdo2-lipidA <=> ADP + H+ + heptosyl-phospho-heptosyl-heptosyl-kdo2-lipidA | BiGG HEPT3
rxn08713 | heptosyltransferase IV (LPS core synthesis) | ADP-L-glycero-D-manno-heptose + glucosyl-glucosyl-galactosyl-glucosyl-inner core oligosaccharide lipid A <=> ADP + H+ + core oligosaccharide lipid A | BiGG HEPT4
rxn08772 | 4-amino-4-deoxy-L-arabinotransferase (LPS lipid A modification, periplasmic face of membrane)) | core oligosaccharide lipid A + undecaprenyl phosphate-4-amino-4-deoxy-L-arabinose <=> 2 H+ + Undecaprenylphosphate + 4-Amino-4-deoxy-L-arabinose modified core oligosaccharide lipid A | BiGG LA4NTpp; also called 4-amino-4-deoxy-L-arabinotransferase (LPS lipid A modificationic face of membrane)); not balanced as written (MI:C:-14/H:-19/O:-11|CI:3)
rxn08773 | L-alanyl-gamma-D-glutamyl-meso-diaminopimelate hydrolase | H2O + L-alanine-D-glutamate-meso-2,6-diaminoheptanedioate <=> meso-2,6-Diaminopimelate + L-alanine-D-glutamate | BiGG LADGMDH
rxn08789 | core oligosaccharide lipid A:hexadecanoate transferase (n-C16:0) (extracellular membrane) | H2O + hepta-acylated core oligosaccharide lipid A => H+ + Palmitate + core oligosaccharide lipid A | BiGG LIPAHT2ex; also called core oligosaccharide lipid A:hexadecanoate transferase (n-C16:0)
rxn08790 | Lipid A:hexadecanoate transferase (n-C16:0) (extracellular membrane) | H2O + hepta-acylated KDO(2)-lipid (A) => 3 H+ + Palmitate + kdo2-lipid a | BiGG LIPAHTex; also called Lipid A:hexadecanoate transferase (n-C16:0); not balanced as written (MI:C:-16/H:-24/O:-14)
rxn08824 | Lysophospholipase L2 (acyltransferase, 2-acyl-glycerophosphoethanolamine, n-C12:0) | 2-Acyl-sn-glycero-3-phosphoethanolamine dodecanoyl + Phosphatidylglycerol didodecanoyl <=> Glycerophosphoethanolamine + acyl phosphatidylglycerol dodecanoyl | BiGG LPLIPAL2ATE120
rxn08825 | Lysophospholipase L2 (acyltransferase, 2-acyl-glycerophosphoethanolamine, n-C14:0) | 2-Acyl-sn-glycero-3-phosphoethanolamine tetradecanoyl + Phosphatidylglycerol ditetradecanoyl <=> Glycerophosphoethanolamine + acyl phosphatidylglycerol tetradecanoyl | BiGG LPLIPAL2ATE140
rxn08826 | Lysophospholipase L2 (acyltransferase, 2-acyl-glycerophosphoethanolamine, n-C14:1) | 2-Acyl-sn-glycero-3-phosphoethanolamine tetradec-7-enoyl + Phosphatidylglycerol ditetradec-7-enoyl <=> Glycerophosphoethanolamine + acyl phosphatidylglycerol tetradec-7-enoyl | BiGG LPLIPAL2ATE141
rxn08827 | Lysophospholipase L2 (acyltransferase, 2-acyl-glycerophosphoethanolamine, n-C16:0) | 2-Acyl-sn-glycero-3-phosphoethanolamine (n-C16:0) + Phosphatidylglycerol dihexadecanoyl <=> Glycerophosphoethanolamine + acyl phosphatidylglycerol hexadecanoyl | BiGG LPLIPAL2ATE160
rxn08828 | Lysophospholipase L2 (acyltransferase, 2-acyl-glycerophosphoethanolamine, n-C16:1) | 2-Acyl-sn-glycero-3-phosphoethanolamine hexadec-9-enoyl + Phosphatidylglycerol dihexadec-9-enoyl <=> Glycerophosphoethanolamine + acyl phosphatidylglycerol hexadec-9-enoyl | BiGG LPLIPAL2ATE161
rxn08829 | Lysophospholipase L2 (acyltransferase, 2-acyl-glycerophosphoethanolamine, n-C18:0) | 2-Acyl-sn-glycero-3-phosphoethanolamine (n-C18:0) + Phosphatidylglycerol dioctadecanoyl <=> Glycerophosphoethanolamine + acyl phosphatidylglycerol octadecanoyl | BiGG LPLIPAL2ATE180
rxn08830 | Lysophospholipase L2 (acyltransferase, 2-acyl-glycerophosphoethanolamine, n-C18:1) | 2-Acyl-sn-glycero-3-phosphoethanolamine octadec-11-enoyl + Phosphatidylglycerol dioctadec-11-enoyl <=> Glycerophosphoethanolamine + acyl phosphatidylglycerol octadec-11-enoyl | BiGG LPLIPAL2ATE181
rxn08831 | Lysophospholipase L2 (acyltransferase, 2-acyl-glycerophosphoglycerol, n-C12:0) | 2-Acyl-sn-glycero-3-phosphoglycerol dodecanoyl + Phosphatidylglycerol didodecanoyl <=> Glycerophosphoglycerol + acyl phosphatidylglycerol dodecanoyl | BiGG LPLIPAL2ATG120
rxn08832 | Lysophospholipase L2 (acyltransferase, 2-acyl-glycerophosphoglycerol, n-C14:0) | 2-Acyl-sn-glycero-3-phosphoglycerol tetradecanoyl + Phosphatidylglycerol ditetradecanoyl <=> Glycerophosphoglycerol + acyl phosphatidylglycerol tetradecanoyl | BiGG LPLIPAL2ATG140
rxn08833 | Lysophospholipase L2 (acyltransferase, 2-acyl-glycerophosphoglycerol, n-C14:1) | 2-Acyl-sn-glycero-3-phosphoglycerol tetradec-7-enoyl + Phosphatidylglycerol ditetradec-7-enoyl <=> Glycerophosphoglycerol + acyl phosphatidylglycerol tetradec-7-enoyl | BiGG LPLIPAL2ATG141
rxn08834 | Lysophospholipase L2 (acyltransferase, 2-acyl-glycerophosphoglycerol, n-C16:0) | 2-Acyl-sn-glycero-3-phosphoglycerol hexadecanoyl + Phosphatidylglycerol dihexadecanoyl <=> Glycerophosphoglycerol + acyl phosphatidylglycerol hexadecanoyl | BiGG LPLIPAL2ATG160
rxn08835 | Lysophospholipase L2 (acyltransferase, 2-acyl-glycerophosphoglycerol, n-C16:1) | 2-Acyl-sn-glycero-3-phosphoglycerol hexadec-9-enoyl + Phosphatidylglycerol dihexadec-9-enoyl <=> Glycerophosphoglycerol + acyl phosphatidylglycerol hexadec-9-enoyl | BiGG LPLIPAL2ATG161
rxn08836 | Lysophospholipase L2 (acyltransferase, 2-acyl-glycerophosphoglycerol, n-C18:0) | 2-Acyl-sn-glycero-3-phosphoglycerol octadecanoyl + Phosphatidylglycerol dioctadecanoyl <=> Glycerophosphoglycerol + acyl phosphatidylglycerol octadecanoyl | BiGG LPLIPAL2ATG180
rxn08837 | Lysophospholipase L2 (acyltransferase, 2-acyl-glycerophosphoglycerol, n-C18:1) | 2-Acyl-sn-glycero-3-phosphoglycerol octadec-11-enoyl + Phosphatidylglycerol dioctadec-11-enoyl <=> Glycerophosphoglycerol + acyl phosphatidylglycerol octadec-11-enoyl | BiGG LPLIPAL2ATG181
rxn08887 | murein crosslinking transpeptidase 1A:(A2pm->D-ala) (periplasm) | two linked disacharide pentapeptide murein units (uncrosslinked, middle of chain) => H2O + D-Alanine + two disacharide linked murein units, pentapeptide crosslinked tetrapeptide (A2pm->D-ala) (middle of chain) | BiGG MCTP1App; also called murein crosslinking transpeptidase 1A:(A2pm->D-ala)
rxn08888 | murein crosslinking transpeptidase 1B:(A2pm->A2pm) (periplasm) | two linked disacharide pentapeptide murein units (uncrosslinked, middle of chain) <=> H2O + Ala-Ala + two disacharide linked murein units, pentapeptide corsslinked tripeptide (A2pm->A2pm) (middle of chain) | BiGG MCTP1Bpp; also called murein crosslinking transpeptidase 1B:(A2pm->A2pm)
rxn08889 | murein crosslinking transpeptidase 1A:(A2pm->D-ala) (periplasm) | three linked disacharide pentapeptide murein units (uncrosslinked, middle of chain) <=> 2 D-Alanine + three disacharide linked murein units (pentapeptide crosslinked tetrapeptide (A2pm->D-ala) tetrapeptide corsslinked tetrapeptide (A2pm->D-ala)) (middle of chain) | BiGG MCTP2App; also called murein crosslinking transpeptidase 1A:(A2pm->D-ala)
rxn08895 | murein D,D-endopeptidase (murein4px4p) (periplasm) | 2 H2O + two disacharide linked murein units, tetrapeptide corsslinked tetrapeptide (A2pm->D-ala) (middle of chain) <=> two linked disacharide tetrapeptide murein units (uncrosslinked, middle of chain) | BiGG MDDEP1pp; also called murein D,D-endopeptidase (murein4px4p)
rxn08896 | murein D,D-endopeptidase (murein3px4p) (periplasm) | H2O + two disacharide linked murein units, tripeptide crosslinked tetrapeptide (A2pm->D-ala) (middle of chain) <=> two linked disacharide tetrapeptide and tripeptide murein units (uncrosslinked, middle of chain) | BiGG MDDEP2pp; also called murein D,D-endopeptidase (murein3px4p); not balanced as written (MI:H:2/O:-1/R:-4)
rxn08897 | murein D,D-endopeptidase (murein5px4p) (periplasm) | two linked disacharide pentapeptide and tetrapeptide murein units (uncrosslinked, middle of chain) => 2 H2O + two disacharide linked murein units, pentapeptide crosslinked tetrapeptide (A2pm->D-ala) (middle of chain) | BiGG MDDEP3pp; also called murein D,D-endopeptidase (murein5px4p)
rxn08898 | murein D,D-endopeptidase (murein4px4px4p) (periplasm) | H2O + three disacharide linked murein units (tetrapeptide crosslinked tetrapeptide (A2pm->D-ala) & tetrapeptide corsslinked tetrapeptide (A2pm->D-ala)) (middle of chain) <=> three disacharide linked murein units (tetrapeptide crosslinked tetrapeptide (A2pm->D-ala), one uncrosslinked tetrapaptide) (middle of chain) | BiGG MDDEP4pp; also called murein D,D-endopeptidase (murein4px4px4p)
rxn08912 | methionine oxidation (spontaneous) | H2O2 + L-Methionine <=> H2O + L-Methionine Sulfoxide | BiGG METOX1s
rxn08913 | methionine oxidation 2 (spontaneous) | H2O2 + L-Methionine <=> H2O + L-methionine-R-sulfoxide | BiGG METOX2s
rxn08931 | murein L,D-endopeptidase (murein3px3p) (periplasm) | two linked disacharide tripeptide murein units (uncrosslinked, middle of chain) => 2 H2O + two disacharide linked murein units, tripeptide crosslinked tripeptide (A2pm->A2pm) (middle of chain) | BiGG MLDEP1pp; also called murein L,D-endopeptidase (murein3px3p)
rxn08932 | murein L,D-endopeptidase (murein5px3p) (periplasm) | 2 H2O + two disacharide linked murein units, pentapeptide corsslinked tripeptide (A2pm->A2pm) (middle of chain) <=> two linked disacharide pentapeptide and tripeptide murein units (uncrosslinked, middle of chain) | BiGG MLDEP2pp; also called murein L,D-endopeptidase (murein5px3p)
rxn08936 | Maltodextrin glucosidase (maltoheptaose) | H2O + Maltoheptaose <=> D-Glucose + Maltohexaose | BiGG MLTG5
rxn08937 | murein lytic transglycosylase (murein4p4p) (periplasm) | two linked disacharide tetrapeptide murein units (uncrosslinked, middle of chain) <=> 2 N-Acetyl-D-glucosamine(anhydrous)N-Acetylmuramyl-tetrapeptide | BiGG MLTGY1pp; also called murein lytic transglycosylase (murein4p4p); not balanced as written (MI:C:-2/H:-2/O:-5/R:2|CI:2)
rxn08938 | murein lytic transglycosylase (murein4p3p) (periplasm) | two linked disacharide tetrapeptide and tripeptide murein units (uncrosslinked, middle of chain) <=> N-Acetyl-D-glucosamine(anhydrous)N-Acetylmuramyl-tripeptide + N-Acetyl-D-glucosamine(anhydrous)N-Acetylmuramyl-tetrapeptide | BiGG MLTGY2pp; also called murein lytic transglycosylase (murein4p3p); not balanced as written (MI:C:-1/H:-2/O:-3/R:1|CI:1)
rxn08939 | murein lytic transglycosylase (murein3p3p) (periplasm) | two linked disacharide tripeptide murein units (uncrosslinked, middle of chain) => H2O + 2 N-Acetyl-D-glucosamine(anhydrous)N-Acetylmuramyl-tripeptide | BiGG MLTGY3pp; also called murein lytic transglycosylase (murein3p3p)
rxn08940 | murein lytic transglycosylase (murein4px4p4p) (periplasm) | 2 H+ + three disacharide linked murein units (tetrapeptide crosslinked tetrapeptide (A2pm->D-ala), one uncrosslinked tetrapaptide) (middle of chain) <=> N-Acetyl-D-glucosamine(anhydrous)N-Acetylmuramyl-tetrapeptide + two disacharide linked murein units, tetrapeptide corsslinked tetrapeptide (A2pm->D-ala) (middle of chain) | BiGG MLTGY4pp; also called murein lytic transglycosylase (murein4px4p4p); not balanced as written (MI:C:-1/H:-2/O:-2/R:1|CI:-1)
rxn08943 | Maltodextrin phosphorylase (maltoheptaose) | Phosphate + Maltoheptaose <=> Glucose-1-phosphate + Maltohexaose | BiGG MLTP3
rxn08953 | 3-deoxy-D-manno-octulosonic acid transferase | CMP-KDO + Lipid A disaccharide => CMP + H+ + KDO-lipid IV(A) | not balanced as written (MI:H:-1/O:3/P:1|CI:-2)
rxn08954 | 3-deoxy-D-manno-octulosonic acid transferase III (LPS core biosynthesis) | CMP-KDO + phospho-heptosyl-phospho-heptosyl-heptosyl-kdo2-lipidA => CMP + H+ + kdo-phospho-heptosyl-phospho-heptosyl-heptosyl-kdo2-lipidA | BiGG MOAT3C
rxn09021 | O16 anitgen (x4) ligase (periplasm) | core oligosaccharide lipid A + (O16 antigen)x4 undecaprenyl diphosphate <=> Bactoprenyl diphosphate + (O16 antigen)x4 core oligosaccharide lipid A | BiGG O16A4Lpp; also called O16 anitgen (x4) ligase; not balanced as written (MI:C:-14/H:-22/O:-11)
rxn09022 | O16 antigen polymerase (periplasm) | 2 O16 antigen undecaprenyl diphosphate <=> H+ + Bactoprenyl diphosphate + (O16 antigen)x2 undecaprenyl diphosphate | BiGG O16AP1pp; also called O16 antigen polymerase
rxn09023 | O16 antigen polymerase (periplasm) | (O16 antigen)x2 undecaprenyl diphosphate + O16 antigen undecaprenyl diphosphate <=> H+ + Bactoprenyl diphosphate + (O16 antigen)x3 undecaprenyl diphosphate | BiGG O16AP2pp; also called O16 antigen polymerase
rxn09024 | O16 antigen polymerase (periplasm) | (O16 antigen)x3 undecaprenyl diphosphate + O16 antigen undecaprenyl diphosphate <=> H+ + Bactoprenyl diphosphate + (O16 antigen)x4 undecaprenyl diphosphate | BiGG O16AP3pp; also called O16 antigen polymerase
rxn09025 | rhamanosyl-N-acetylglucosamyl-undecaprenyl diphosphate O-acetyltransferase (LPS O16 antigen biosynthesis) | Acetyl-CoA + rhamanosyl-N-acetylglucosamyl-undecaprenyl diphosphate <=> CoA + O-acetyl-rhamanosyl-N-acetylglucosamyl-undecaprenyl diphosphate | dG'0 1.7 +/- 0.6 kcal/mol (eQuilibrator); BiGG O16AT